Relations of Homo sapiens SCG5-AS1 in Comparative Toxicogenomics Database, through Pathway Commons

SCG5-AS1 is affected by aristolochic acid A [PMID 33212167].